MNXR143060: Exchange reaction for psyllium-taurocholic acid complex

Reaction: Psyllium-taurocholic acid complex [side 1] = Psyllium-taurocholic acid complex [side 2]
Mass and charge balanced. Transport between compartments.
Compounds:
- Psyllium-taurocholic acid complex (MNXM165092; biggM:psyltchol)

The same reaction in each source database:
- BiGG EX_psyltchol_e (Exchange reaction for psyllium-taurocholic acid complex): Psyllium-taurocholic acid complex [model boundary] = Psyllium-taurocholic acid complex [extracellular]
